Pathway figure: Cell cycle pathway
Paper: Hidden Treasures in “Ancient” Microarrays: Gene-Expression Portrays Biology and Potential Resistance Pathways of Major Lung Cancer Subtypes and Normal Tissue. Konstantinos Kerkentzes, et al. Front Oncol. 2014;4:251. PMC4178426, F6
Possible Homo sapiens genes, matched automatically to the figure's text: ELL, CA1, MAL

Caption: Cell cycle pathway. Tumor suppressor genes (CDKN1A/p21, CDKN1C/p57, RBL2/p130) and the cyclin D family were overexpressed in normal lung tissue while there was type-specific overexpression of oncogenes, cyclins, cyclin dependent kinases, and other cell cycle driving genes in tumors. Genes belonging to the mini-chromosome maintenance complex were overexpressed in squamous and small-cell lung cancer, as well as in mesothelioma. The same genes were not differentially expressed in AD and downregulated in COID. Fifty-six out of 63 genes in the Cell Cycle pathway were overexpressed in SQ, including CCNE/CDK2, CCNA/CDK2, CCNA/CDK1, CCNB/CDK1 complexes, BUB1, BUB1B, BUB3, and MYC oncogenes, damage response genes (ATR, CHEK1/2) and five genes of the 14-3-3 family. Red is overexpressed, dark green downregulated. SQ, squamous type; AD, adenocarcinoma; SCLC, small-cell lung cancer; COID, carcinoid; MESO, mesothelioma.
